A compound

Properties
Formula: C29H35NO2
Exact mass: 429.2668
Mol weight: 429.59

Classification
Prodrugs [br08324.html]

Name of this compound: Miproxifene
KEGG compound C21549
Also called: DP-TAT-59

Cross-references
CAS: 129612-87-9
PubChem: 336445187
